Organism: Mus musculus
Source: TRRUST v2
Content: regulatory links found by sentence-based text mining and checked by hand

Activated targets (1):
- Arg2 (arginase type II): PMID 16943198

Repressed targets (2):
- Nos2 (nitric oxide synthase 2, inducible): PMID 16943198
- Csrp1 (cysteine and glycine-rich protein 1): PMID 17110595

Targets, direction not stated (1):
- Fasn (fatty acid synthase): PMID 17522048

Transcription factor: Nr1h2 (nuclear receptor subfamily 1, group H, member 2)
